Vinblastine Action Pathway (New) (SMP0126081, PW127659)

Organism: Homo sapiens
Category: Metabolite Pathway / Drug Action

Description
Vinblastine (also named Velban) is a natural alkaloid isolated from Vinca rosea, originally from Catharanthus (vinca) roseus. Vinblastine is used as chemotherapy medication such as an antimitotic agent. It is used as a treatment of breast cancer, testicular cancer, neuroblastoma, Hodgkin's and non-Hodgkins lymphoma, mycosis fungoides, histiocytosis and Kaposi's sarcoma. Its antitumor activity is thought to be due primarly to inhibition of mitosis at metaphase through interaction its interaction with tubulin (microtubules). Vinblastine binds specifically to microtubular proteins (tubulin) of the mitotic spindle, leading to crystallization of the microtubules (not dynamic anymore). In consequence, there is a mitotic arrest leading to the cell death. The disarray of microtubules induces two proteins; cellular tumor antigen p53 and cyclin dependent kinase inhibitor p21. The latter protein works to inhibit cyclin dependent kinases in the cell, which disrupt the phosphorylation of the apoptosis inhibitor Bcl-2. Bcl-2 suppresses apoptosis by regulating permeability of the mitochondrial membrane, but is unable to do so due to the interrupted phosphorylation. The former protein, p53, acts on BAK and BAX to enact conformational changes, creating pores in the mitochondrial membrane that allow the exit of cytochrome c. Cytochrome c further activates capsases in the cell, which cleave essential cellular proteins. In this way, p53 and p21 work alongside each other to promote apoptosis and terminate unhealthy cells.

Proteins
Tubulin alpha-1A chain (TUBA1A, Q71U36); Tubulin beta chain (TUBB, P07437); Cellular tumor antigen p53 (TP53, P04637); Cyclin-dependent kinase inhibitor 1 (CDKN1A, P38936); Cyclin-dependent kinase 4 (CDK4, P11802); Apoptosis regulator BAX (BAX, Q07812); Bcl-2 homologous antagonist/killer (BAK1, Q16611); Cytochrome c (CYCS, P99999); Apoptotic protease-activating factor 1 (APAF1, O14727); Apoptosis regulator Bcl-2 (BCL2, P10415)

Compounds and other labels in the diagram
Adenosine diphosphate; Adenosine triphosphate; Apoptosis; Cell Death; Vinblastine

References
PMID 29126136, PMID 18220533, PMID 1818332, PMID 9664292, PMID 1461995, PMID 1339299, PMID 3523487, PMID 1508712, PMID 7652577, PMID 8528263, PMID 8221695, PMID 2849112, PMID 14702039, PMID 17974005